Urate Degradation to Glyoxylate (SMP0012066, PW012928)

Organism: Arabidopsis thaliana
Category: Metabolite Pathway / Metabolic

Description:
Purine nucleotides are eventually degraded to ammonia and carbon dioxide. This pathway begins in the peroxisome and follows the degradation a urate intermediate to glyoxylate. The last three steps take place in the endoplasmic reticulum. First, uricase converts urate into 5-hydroxyisourate. Steps two and three are catalyzed by the bifunctional enzyme S-allantoin synthase: the conversion of 5-hydroxyisourate into 5-hydroxy-2-oxo-4-ureido-2,5-dihydro-1H-imidazole-5-carboxylate (OHCU) and the conversion of OHCU into S-allantoin. Fourth, allantoinase requires zinc ion as a cofactor to catalyze the conversion of S-allantoin into allantoate. Next allantoate must be transported out of the peroxisome and into the endoplasmic reticulum. Fifth, allantoate amidohydrolase catalyzes the conversion of allantoate into S-ureidoglycine. This enzyme is a homodimer and requires manganese ion as a cofactor. Sixth, ureidoglycine aminohydrolase requires a manganese ion as a cofactor to catalyze the conversion of S-ureidoglycine into S-ureidoglycolate. Seventh, ureidoglycolate amidohydrolase catalyzes the conversion of S-ureidoglycolate into glyoxylate.

Reactions and transport:
1. Oxygen + Water + Uric acid => 5-Hydroxyisourate + Hydrogen peroxide; enzyme: uricase (AT2G26230); EC 1.7.3.3; in Peroxisome
2. 5-Hydroxyisourate + Water => Hydrogen Ion + 5-hydroxy-2-oxo-4-ureido-2,5-dihydro-1H-imidazole-5-carboxylate; enzyme: S-allantoin synthase (TTL); EC 3.5.2.17; in Peroxisome
3. Hydrogen Ion + 5-hydroxy-2-oxo-4-ureido-2,5-dihydro-1H-imidazole-5-carboxylate => Carbon dioxide + Allantoin; enzyme: S-allantoin synthase (TTL); EC 4.1.1.97; in Peroxisome
4. Water + Allantoin => Hydrogen Ion + Allantoic acid; enzyme: allantoinase (ALN); EC 3.5.2.5; in Peroxisome
5. Transport: Allantoic acid [Peroxisome] => Allantoic acid [Cytosol]; transporter: allantoate transporter (peroxisome) (?)
6. Transport: Allantoic acid [Cytosol] => Allantoic acid [Endoplasmic Reticulum]; transporter: allantoate transporter (ER) (?)
7. Allantoic acid + Water + 2 Hydrogen Ion => Ammonium + Carbon dioxide + S-ureidoglycine; enzyme: allantoate amidohydrolase (AAH); EC 3.5.3.9; in Endoplasmic Reticulum
8. S-ureidoglycine + Water => Ammonium + (S)-Ureidoglycolic acid; enzyme: ureidoglycine aminohydrolase (UGLYAH); EC 3.5.3.26; in Endoplasmic Reticulum
9. (S)-Ureidoglycolic acid + Water + 2 Hydrogen Ion => Glyoxylic acid + 2 Ammonium + Carbon dioxide; enzyme: ureidoglycolate amidohydrolase (UAH); EC 3.5.1.116; in Endoplasmic Reticulum

Linked pathways:
purine nucleotides degradation via Uric acid

Proteins:
ureidoglycine aminohydrolase (UGLYAH, Q680J5); allantoate amidohydrolase (AAH, O49434); allantoate transporter (ER) (?, Z0Z000); allantoate transporter (peroxisome) (?, Z0Z000); uricase (AT2G26230, O04420); allantoinase (ALN, Q94AP0); S-allantoin synthase (TTL, Q9LVM5); ureidoglycolate amidohydrolase (UAH, Q8VXY9)

Metabolites:
(S)-Ureidoglycolic acid; 5-Hydroxyisourate; 5-hydroxy-2-oxo-4-ureido-2,5-dihydro-1H-imidazole-5-carboxylate; Allantoic acid; Allantoin; Ammonium; Carbon dioxide; Glyoxylic acid; Hydrogen Ion; Hydrogen peroxide; Oxygen; S-ureidoglycine; Uric acid; Water

References:
PMID 20511299, PMID 14976234, PMID 16496096, PMID 22493446, PMID 19935661, PMID 10617197, PMID 27862469, PMID 14593172, PMID 15319482, PMID 10718197